Operon: katG
Organism: Escherichia coli K-12 MG1655
Source: RegulonDB 14.5
Location: 4133835-4136015, forward strand
Promoter sequences: the transcription start is the capital letter

Genes in order:
1. katG (b3942): catalase/hydroperoxidase HPI

Transcription units:
- katG, from promoter katGp (sigma70), start -23 from katG, sequence atcgcatccgtggattaattcaattataacttctctctaacgctgtgtatcgtaacggtaAcactgtagaggggagcacat; activated by OxyR, FNR, [2Fe-2S] cluster; repressed by SdhX. Unrated evidence, PMID 8990289, 12589799, 12948384, 31992590, 22674118, 31421411, 31964733.
